Pathway: biotin biosynthesis
Organism: Bacillus velezensis (strain DSM 23117 / BGSC 10A6 / LMG 26770 / FZB42) (Bacillus amyloliquefaciens subsp. plantarum)

Class: Cofactor biosynthesis

Member: 8-amino-7-oxononanoate synthase 1, gene RBAM_016840, UniProt A7Z4X1, EC 2.3.1.47
  6-carboxyhexanoyl-[ACP] + L-alanine + H(+) = (8S)-8-amino-7-oxononanoate + holo-[ACP] + CO2 [RHEA:42288]
  Cofactors: pyridoxal 5'-phosphate
  Function: Catalyzes the decarboxylative condensation of pimeloyl-[acyl-carrier protein] and L-alanine to produce 8-amino-7-oxononanoate (AON), [acyl-carrier protein], and carbon dioxide.
Member: Putative 8-amino-7-oxononanoate synthase 2, gene bioF (RBAM_018270), UniProt A7Z5B4, EC 2.3.1.47
  6-carboxyhexanoyl-[ACP] + L-alanine + H(+) = (8S)-8-amino-7-oxononanoate + holo-[ACP] + CO2 [RHEA:42288]
  Cofactors: pyridoxal 5'-phosphate

Sub-pathway: biotin from 7,8-diaminononanoate
Step 1 of 2: ATP-dependent dethiobiotin synthetase BioD, gene bioD (RBAM_018260), UniProt A7Z5B3, EC 6.3.3.3
  (7R,8S)-7,8-diammoniononanoate + CO2 + ATP = (4R,5S)-dethiobiotin + ADP + phosphate + 3 H(+) [RHEA:15805]
  Cofactors: Mg(2+)
  Location: Cytoplasm
  Function: Catalyzes a mechanistically unusual reaction, the ATP-dependent insertion of CO2 between the N7 and N8 nitrogen atoms of 7,8-diaminopelargonic acid (DAPA, also called 7,8-diammoniononanoate) to form a ureido ring.
  Evidence for the pathway: by sequence model
Step 2 of 2: Biotin synthase, gene bioB (RBAM_018250), UniProt A7Z5B2, EC 2.8.1.6
  (4R,5S)-dethiobiotin + (sulfur carrier)-SH + 2 reduced [2Fe-2S]-[ferredoxin] + 2 S-adenosyl-L-methionine = (sulfur carrier)-H + biotin + 2 5'-deoxyadenosine + 2 L-methionine + 2 oxidized [2Fe-2S]-[ferredoxin] [RHEA:22060]
  Cofactors: [4Fe-4S] cluster, [2Fe-2S] cluster
  Evidence for the pathway: by sequence model
